3-(4-chlorophenyl)-3-(2-(dimethylamino)ethyl)isochroman-1-one
Mus musculus, Comparative Toxicogenomics Database, MeSH C468786

Interactions in context:
- 3-(4-chlorophenyl)-3-(2-(dimethylamino)ethyl)isochroman-1-one inhibits the reaction [SB 657510 inhibits the reaction [Acetaminophen results in increased expression of GPT protein]] (PMID 26176337)
- 3-(4-chlorophenyl)-3-(2-(dimethylamino)ethyl)isochroman-1-one inhibits the reaction [SB 657510 inhibits the reaction [Acetaminophen results in increased expression of IL1B mRNA]] (PMID 26176337)
- 3-(4-chlorophenyl)-3-(2-(dimethylamino)ethyl)isochroman-1-one inhibits the reaction [SB 657510 inhibits the reaction [Acetaminophen results in increased expression of SLC14A2 mRNA]] (PMID 26176337)
- 3-(4-chlorophenyl)-3-(2-(dimethylamino)ethyl)isochroman-1-one inhibits the reaction [SB 657510 inhibits the reaction [Acetaminophen results in increased expression of TNF mRNA]] (PMID 26176337)

Effects on cell and tissue processes:
- 3-(4-chlorophenyl)-3-(2-(dimethylamino)ethyl)isochroman-1-one inhibits the reaction [SB 657510 inhibits the reaction [Acetaminophen results in increased leukocyte migration involved in inflammatory response]], in Liver (PMID 26176337)
- 3-(4-chlorophenyl)-3-(2-(dimethylamino)ethyl)isochroman-1-one inhibits the reaction [SB 657510 inhibits the reaction [Acetaminophen results in decreased superoxide dismutase activity]], in Liver (PMID 26176337)
